Caption: A proposed degradation pathway of MeGlcUAXyl3 in B. stearothermophilus T-6. (A) Xylan is composed of β-1,4-linked xylopyranose units which can be substituted with l-arabinofuranosyl, methyl-d-glucuronic acid, and acetyl side chains. The key enzyme in the degradation of xylan is an extracellular endo-1,4-β-xylanase (xynA). This enzyme releases short xylose units (xylobiose, xylotriose, and xylotetraose) which can be substituted with various side chains such as l-arabinose, d-glucuronic acid, or its 4-O-methyl ether, as in 2-O-α-(4-O-methyl-α-d-glucuronosyl)-xylotriose (MeGlcUAXyl3). (B) MeGlcUAXyl3 is demethylated and enters the cell via a specific transporting system. This system resembles the binding-protein-dependent transport systems in which a solute-binding lipoprotein interacts with integral membrane protein components that are involved in translocating the substrate across the membrane (). Inside the cell, GlcUAXyl3 is cleaved by α-glucuronidase to yield xylotriose and d-glucuronic acid. The xylo-oligomers are hydrolyzed to xylose by intracellular xylanase and β-xylosidase. Xylose is converted into xylulose-5-phosphate, which can enter the pentose cycle. d-Glucuronic acid is converted into KDG by a three-step pathway catalyzed by uronate isomerase (uxaC), d-mannonate oxidoreductase (uxuB), and d-mannonate hydrolase (uxuA). KDG is then phosphorylated by KDG kinase (kdgK) to give KDGP, which is finally cleaved by KDGP aldolase (kdgA) to yield glyceraldehyde 3-phosphate (GA3P) and pyruvate. The latter two compounds can enter the Embden-Meyerhof-Parnas pathway.
Paper: The Glucuronic Acid Utilization Gene Cluster from Bacillus stearothermophilus T-6. Smadar Shulami, et al. J Bacteriol. 1999 Jun;181(12):3695-3704. PMC93846, F1
Pathway figure: A proposed degradation pathway of MeGlcUAXyl3 in B
